BCR signaling pathway (part 1 of 2)
Source: NCI Pathway Interaction Database, through Pathway Commons. Organism: Homo sapiens.
Pathway Commons derived these pairs by rule from the database's reactions. Any PMIDs belong to those reactions, and may not test the pair.

Binary relations derived from the pathway's reactions:
Ca ++ affects CALM1 [PMID 9852580, 15381065, 15628869]; CALM2, CALM3 [PMID 9852580]; PRRT2 [PMID 11532940]; RAC1 [PMID 10930450, 12213839, 14507966, 14657280, 15536074, 16176974 and 1 more].
GTP affects MAPK14 [PMID 7592586, 7693711, 7839144, 7914033, 7997261, 8622669 and 35 more]; MAPK8 [PMID 7600581, 7600582, 7652575, 8805275, 8878481, 8910292 and 43 more]; RAF1 [PMID 1386920, 1639773, 1708096, 1990291, 1996324, 7758431 and 48 more].
sphingosine 1-phosphate affects MAPK14 [PMID 7592586, 7693711, 7839144, 7914033, 7997261, 8622669 and 17 more]; MAPK8 [PMID 7600581, 7600582, 7652575, 8805275, 8910292, 9108083 and 18 more].
AKT1 changes the state of CHUK [PMID 10485710, 12048203, 15483224, 15538382, 18515365, 18794113 and 6 more]; IKBKB, IKBKG.
Each of BCL10, CARD11, MALT1 changes the state of CHUK [PMID 8638164, 9744859, 10094049, 10606001, 10807933, 10838074 and 20 more]; IKBKB [PMID 8638164, 9744859, 10094049, 10606001, 10807933, 10838074 and 24 more]; IKBKG [PMID 8638164, 9744859, 10094049, 10606001, 10807933, 10838074 and 23 more].
BCL6 changes the state of ARFGAP1 [PMID 1319997, 2558572, 3144974, 8474027, 9388229, 15143197 and 2 more]; CALM1, CALM2, CALM3 [PMID 1319997, 2558572, 3144974, 8474027, 12429574, 15143197 and 4 more]; CHN2 [PMID 1319997, 2558572, 3144974, 8474027, 15143197, 16452634 and 2 more]; CSK, GRB2, SHC1, SOS1; DOK1, INPP5D, RASA1 [PMID 10755621]; HRAS [PMID 1319997, 1379346, 2558572, 3144974, 7637786, 7684828 and 32 more]; KRAS [PMID 1319997, 2558572, 3144974, 8474027, 10918068, 12782630 and 4 more]; NFATC2 [PMID 1319997, 2558572, 3144974, 8474027, 15117942, 15143197 and 2 more]; NRAS [PMID 1319997, 1379346, 2558572, 3144974, 8474027, 9228027 and 12 more]; PIK3CA, PIK3R1 [PMID 7528218, 11163197]; PRKCA [PMID 1319997, 2558572, 3144974, 8319594, 8474027, 8486706 and 10 more]; PRKCB, PRKCG [PMID 1319997, 2558572, 3144974, 8319594, 8474027, 9296496 and 4 more]; PRKCD [PMID 1319997, 2558572, 3144974, 7935392, 8319594, 8474027 and 8 more]; PRKCE [PMID 1319997, 2558572, 3144974, 7737351, 8319594, 8474027 and 8 more]; PRKCH [PMID 1319997, 2558572, 3144974, 8319594, 8474027, 15143197 and 2 more]; PRKCQ [PMID 1319997, 2558572, 3144974, 3919143, 8319594, 8474027 and 8 more]; PRRT2 [PMID 1319997, 2558572, 3144974, 8474027, 10342794, 11532940 and 3 more]; RASGRP1 [PMID 1319997, 2558572, 3144974, 8474027, 9819387, 15143197 and 3 more]; RASGRP2 [PMID 1319997, 2558572, 3144974, 8474027, 10918068, 14702343 and 3 more]; RRAS [PMID 1319997, 2558572, 3144974, 8474027, 9228027, 10777492 and 10 more]; TRPC3 [PMID 1319997, 2558572, 3144974, 8474027, 10677043, 15143197 and 2 more].
BCR changes the state of ARFGAP1 [PMID 1319997, 2558572, 3144974, 8474027, 9388229, 15143197 and 2 more]; CALM1, CALM2, CALM3 [PMID 1319997, 2558572, 3144974, 8474027, 12429574, 15143197 and 4 more]; CHN2 [PMID 1319997, 2558572, 3144974, 8474027, 15143197, 16452634 and 2 more]; CSK; DAPP1 [PMID 1374684, 1381348, 2466336, 2833705, 7543144, 7624799 and 120 more]; DOK1, INPP5D, RASA1 [PMID 10755621]; GRB2 [PMID 1374684, 1381348, 2466336, 2833705, 7543144, 7624799 and 136 more]; HRAS [PMID 1319997, 1379346, 2558572, 3144974, 7637786, 7684828 and 32 more]; KRAS [PMID 1319997, 2558572, 3144974, 8474027, 10918068, 12782630 and 4 more]; NFATC2 [PMID 1319997, 2558572, 3144974, 8474027, 15117942, 15143197 and 2 more]; NRAS [PMID 1319997, 1379346, 2558572, 3144974, 8474027, 9228027 and 12 more]; PIK3CA, PIK3R1 [PMID 7528218, 11163197]; PRKCA [PMID 1319997, 2558572, 3144974, 8319594, 8474027, 8486706 and 10 more]; PRKCB, PRKCG [PMID 1319997, 2558572, 3144974, 8319594, 8474027, 9296496 and 4 more]; PRKCD [PMID 1319997, 2558572, 3144974, 7935392, 8319594, 8474027 and 8 more]; PRKCE [PMID 1319997, 2558572, 3144974, 7737351, 8319594, 8474027 and 8 more]; PRKCH [PMID 1319997, 2558572, 3144974, 8319594, 8474027, 15143197 and 2 more]; PRKCQ [PMID 1319997, 2558572, 3144974, 3919143, 8319594, 8474027 and 8 more]; PRRT2 [PMID 1319997, 2558572, 3144974, 8474027, 10342794, 11532940 and 3 more]; RASGRP1 [PMID 1319997, 2558572, 3144974, 8474027, 9819387, 15143197 and 3 more]; RASGRP2 [PMID 1319997, 2558572, 3144974, 8474027, 10918068, 14702343 and 3 more]; RRAS [PMID 1319997, 2558572, 3144974, 8474027, 9228027, 10777492 and 10 more]; SHC1 [PMID 1374684, 1381348, 2466336, 2833705, 7543144, 7624799 and 126 more]; SOS1 [PMID 1374684, 1381348, 2466336, 2833705, 7543144, 7624799 and 133 more]; TRPC3 [PMID 1319997, 2558572, 3144974, 8474027, 10677043, 15143197 and 2 more]; VAV2 [PMID 1374684, 1381348, 2466336, 2833705, 7543144, 7624799 and 129 more].
BLNK changes the state of ARFGAP1 [PMID 1319997, 1708307, 2558572, 3144974, 8125934, 8316840 and 21 more]; CALM1, CALM2, CALM3 [PMID 1319997, 1708307, 2558572, 3144974, 8125934, 8316840 and 23 more]; CHN2 [PMID 1319997, 1708307, 2558572, 3144974, 8125934, 8316840 and 21 more]; GRB2, SHC1, SOS1; HRAS [PMID 1319997, 1379346, 1708307, 2558572, 3144974, 7637786 and 51 more]; KRAS [PMID 1319997, 1708307, 2558572, 3144974, 8125934, 8316840 and 23 more]; NFATC2 [PMID 1319997, 1708307, 2558572, 3144974, 8125934, 8316840 and 21 more]; NRAS [PMID 1319997, 1379346, 1708307, 2558572, 3144974, 8125934 and 31 more]; PRKCA [PMID 1319997, 1374290, 1376928, 1599430, 1705565, 1708307 and 48 more]; PRKCB [PMID 1319997, 1374290, 1376928, 1599430, 1705565, 1708307 and 39 more]; PRKCD [PMID 1319997, 1374290, 1376928, 1599430, 1705565, 1708307 and 38 more]; PRKCE [PMID 1319997, 1374290, 1376928, 1599430, 1705565, 1708307 and 38 more]; PRKCG [PMID 1319997, 1374290, 1376928, 1599430, 1705565, 1708307 and 35 more]; PRKCH [PMID 1319997, 1374290, 1376928, 1599430, 1705565, 1708307 and 32 more]; PRKCQ [PMID 1319997, 1374290, 1376928, 1599430, 1705565, 1708307 and 38 more]; PRRT2 [PMID 1319997, 1708307, 2558572, 3144974, 8125934, 8316840 and 22 more]; RASGRP1 [PMID 1319997, 1374290, 1376928, 1599430, 1705565, 1708307 and 40 more]; RASGRP2 [PMID 1319997, 1374290, 1376928, 1599430, 1705565, 1708307 and 34 more]; RRAS [PMID 1319997, 1708307, 2558572, 3144974, 8125934, 8316840 and 29 more]; TRPC3 [PMID 1319997, 1374290, 1376928, 1599430, 1705565, 1708307 and 36 more].
BTK changes the state of ARFGAP1 [PMID 1319997, 1708307, 2558572, 3144974, 8125934, 8316840 and 21 more]; CALM1, CALM2, CALM3 [PMID 1319997, 1708307, 2558572, 3144974, 8125934, 8316840 and 23 more]; CHN2 [PMID 1319997, 1708307, 2558572, 3144974, 8125934, 8316840 and 21 more]; HRAS [PMID 1319997, 1379346, 1708307, 2558572, 3144974, 7637786 and 51 more]; KRAS [PMID 1319997, 1708307, 2558572, 3144974, 8125934, 8316840 and 23 more]; NFATC2 [PMID 1319997, 1708307, 2558572, 3144974, 8125934, 8316840 and 21 more]; NRAS [PMID 1319997, 1379346, 1708307, 2558572, 3144974, 8125934 and 31 more]; PRKCA [PMID 1319997, 1374290, 1376928, 1599430, 1705565, 1708307 and 54 more]; PRKCB [PMID 1319997, 1374290, 1376928, 1599430, 1705565, 1708307 and 45 more]; PRKCD [PMID 1319997, 1374290, 1376928, 1599430, 1705565, 1708307 and 54 more]; PRKCE [PMID 1319997, 1374290, 1376928, 1599430, 1705565, 1708307 and 45 more]; PRKCG [PMID 1319997, 1374290, 1376928, 1599430, 1705565, 1708307 and 35 more]; PRKCH [PMID 1319997, 1374290, 1376928, 1599430, 1705565, 1708307 and 32 more]; PRKCQ [PMID 1319997, 1374290, 1376928, 1599430, 1705565, 1708307 and 47 more]; PRRT2 [PMID 1319997, 1708307, 2558572, 3144974, 8125934, 8316840 and 22 more]; RASGRP1 [PMID 1319997, 1374290, 1376928, 1599430, 1705565, 1708307 and 48 more]; RASGRP2 [PMID 1319997, 1374290, 1376928, 1599430, 1705565, 1708307 and 42 more]; RRAS [PMID 1319997, 1708307, 2558572, 3144974, 8125934, 8316840 and 29 more]; TRPC3 [PMID 1319997, 1374290, 1376928, 1599430, 1705565, 1708307 and 43 more].
CALM1 changes the state of CAMK2G [PMID 1309946, 1317063, 1325650, 1374913, 3722161, 7599959 and 48 more]; PPP3CA, PPP3CB, PPP3CC.
Each of CALM2, CALM3 changes the state of CAMK2G [PMID 7599959]; PPP3CA, PPP3CB, PPP3CC.
CAMK2G changes the state of ETS1.
CD19 changes the state of AKT1 [PMID 1372019, 1374684, 1381348, 2466336, 2833705, 7543144 and 121 more]; VAV2 [PMID 1372019, 1374684, 1381348, 2466336, 2833705, 7543144 and 134 more].
CD22 changes the state of PTPN6 [PMID 7528577, 7542197, 7618087].
Each of CD79A, CD79B changes the state of ARFGAP1 [PMID 1319997, 2558572, 3144974, 8474027, 9388229, 15143197 and 2 more]; CALM1, CALM2, CALM3 [PMID 1319997, 2558572, 3144974, 8474027, 12429574, 15143197 and 4 more]; CHN2 [PMID 1319997, 2558572, 3144974, 8474027, 15143197, 16452634 and 2 more]; CSK, SHC1; DOK1, INPP5D, RASA1 [PMID 10755621]; GRB2, SOS1 [PMID 9341187, 9697839, 9705962, 11071869, 11449366, 11909947 and 3 more]; HRAS [PMID 1319997, 1379346, 2558572, 3144974, 7637786, 7684828 and 32 more]; KRAS [PMID 1319997, 2558572, 3144974, 8474027, 10918068, 12782630 and 4 more]; NFATC2 [PMID 1319997, 2558572, 3144974, 8474027, 15117942, 15143197 and 2 more]; NRAS [PMID 1319997, 1379346, 2558572, 3144974, 8474027, 9228027 and 12 more]; PIK3CA, PIK3R1 [PMID 7528218, 11163197]; PRKCA [PMID 1319997, 1374290, 1376928, 1599430, 1705565, 2011584 and 29 more]; PRKCB [PMID 1319997, 1374290, 1376928, 1599430, 1705565, 2011584 and 20 more]; PRKCD [PMID 1319997, 1374290, 1376928, 1599430, 1705565, 2011584 and 19 more]; PRKCE [PMID 1319997, 1374290, 1376928, 1599430, 1705565, 2011584 and 19 more]; PRKCG [PMID 1319997, 1374290, 1376928, 1599430, 1705565, 2011584 and 16 more]; PRKCH [PMID 1319997, 1374290, 1376928, 1599430, 1705565, 2011584 and 13 more]; PRKCQ [PMID 1319997, 1374290, 1376928, 1599430, 1705565, 2011584 and 19 more]; PRRT2 [PMID 1319997, 2558572, 3144974, 8474027, 10342794, 11532940 and 3 more]; RASGRP1 [PMID 1319997, 1374290, 1376928, 1599430, 1705565, 2011584 and 21 more]; RASGRP2 [PMID 1319997, 1374290, 1376928, 1599430, 1705565, 2011584 and 15 more]; RRAS [PMID 1319997, 2558572, 3144974, 8474027, 9228027, 10777492 and 10 more]; TRPC3 [PMID 1319997, 1374290, 1376928, 1599430, 1705565, 2011584 and 17 more].
Each of CSK, PAG1, PTPRC changes the state of BCL6, BCR, CD79A, CD79B [PMID 7499277].
DAPP1 changes the state of MAP3K1 [PMID 14563325].
DOK1 changes the state of HRAS [PMID 7717978, 7806540, 7809106, 7983051, 8114695, 8144662 and 10 more]; RAF1 [PMID 10531446].
EDN1 changes the state of ARFGAP1 [PMID 1319997, 2558572, 3144974, 8474027, 9388229, 15143197 and 2 more]; CALM1 [PMID 1319997, 2558572, 3144974, 8474027, 12429574, 15143197 and 7 more]; CALM2, CALM3 [PMID 1319997, 2558572, 3144974, 8474027, 12429574, 15143197 and 4 more]; CHN2 [PMID 1319997, 2558572, 3144974, 8474027, 15143197, 16452634 and 2 more]; HRAS [PMID 1319997, 1379346, 2558572, 3144974, 7637786, 7684828 and 32 more]; KRAS [PMID 1319997, 2558572, 3144974, 8474027, 10918068, 12782630 and 4 more]; NFATC2 [PMID 1319997, 2558572, 3144974, 8474027, 15117942, 15143197 and 2 more]; NRAS [PMID 1319997, 1379346, 2558572, 3144974, 8474027, 9228027 and 12 more]; PRKCA [PMID 1319997, 2558572, 3144974, 8319594, 8474027, 8486706 and 10 more]; PRKCB, PRKCG [PMID 1319997, 2558572, 3144974, 8319594, 8474027, 9296496 and 4 more]; PRKCD [PMID 1319997, 2558572, 3144974, 7935392, 8319594, 8474027 and 8 more]; PRKCE [PMID 1319997, 2558572, 3144974, 7737351, 8319594, 8474027 and 8 more]; PRKCH [PMID 1319997, 2558572, 3144974, 8319594, 8474027, 15143197 and 2 more]; PRKCQ [PMID 1319997, 2558572, 3144974, 3919143, 8319594, 8474027 and 8 more]; PRRT2 [PMID 1319997, 2558572, 3144974, 8474027, 10342794, 11532940 and 3 more]; RASGRP1 [PMID 1319997, 2558572, 3144974, 8474027, 9819387, 15143197 and 3 more]; RASGRP2 [PMID 1319997, 2558572, 3144974, 8474027, 10918068, 14702343 and 3 more]; RRAS [PMID 1319997, 2558572, 3144974, 8474027, 9228027, 10777492 and 10 more]; TRPC3 [PMID 1319997, 2558572, 3144974, 8474027, 10677043, 15143197 and 2 more].
Each of EDNRA, EDNRB changes the state of ARFGAP1 [PMID 1319997, 2558572, 3144974, 8474027, 9388229, 15143197 and 2 more]; CALM1, CALM2, CALM3 [PMID 1319997, 2558572, 3144974, 8474027, 12429574, 15143197 and 4 more]; CHN2 [PMID 1319997, 2558572, 3144974, 8474027, 15143197, 16452634 and 2 more]; HRAS [PMID 1319997, 1379346, 2558572, 3144974, 7637786, 7684828 and 32 more]; KRAS [PMID 1319997, 2558572, 3144974, 8474027, 10918068, 12782630 and 4 more]; NFATC2 [PMID 1319997, 2558572, 3144974, 8474027, 15117942, 15143197 and 2 more]; NRAS [PMID 1319997, 1379346, 2558572, 3144974, 8474027, 9228027 and 12 more]; PRKCA [PMID 1319997, 2558572, 3144974, 8319594, 8474027, 8486706 and 10 more]; PRKCB, PRKCG [PMID 1319997, 2558572, 3144974, 8319594, 8474027, 9296496 and 4 more]; PRKCD [PMID 1319997, 2558572, 3144974, 7935392, 8319594, 8474027 and 8 more]; PRKCE [PMID 1319997, 2558572, 3144974, 7737351, 8319594, 8474027 and 8 more]; PRKCH [PMID 1319997, 2558572, 3144974, 8319594, 8474027, 15143197 and 2 more]; PRKCQ [PMID 1319997, 2558572, 3144974, 3919143, 8319594, 8474027 and 8 more]; PRRT2 [PMID 1319997, 2558572, 3144974, 8474027, 10342794, 11532940 and 3 more]; RASGRP1 [PMID 1319997, 2558572, 3144974, 8474027, 9819387, 15143197 and 3 more]; RASGRP2 [PMID 1319997, 2558572, 3144974, 8474027, 10918068, 14702343 and 3 more]; RRAS [PMID 1319997, 2558572, 3144974, 8474027, 9228027, 10777492 and 10 more]; TRPC3 [PMID 1319997, 2558572, 3144974, 8474027, 10677043, 15143197 and 2 more].
ELK1 changes the state of FOS [PMID 9737716].
FCGR2B changes the state of CSK; DOK1, INPP5D, RASA1 [PMID 10755621].
GAB1 changes the state of ABI1 [PMID 1374684, 1381348, 1652056, 2466336, 2833705, 7543144 and 163 more]; ABI2, WASF1 [PMID 1374684, 1381348, 1652056, 2466336, 2833705, 7543144 and 151 more]; ADAP1 [PMID 1652056, 7982920, 8052307, 9029085, 9307042, 9593664 and 24 more]; AKT1 [PMID 1374684, 1381348, 1652056, 2466336, 2833705, 7543144 and 193 more]; AKT2 [PMID 1374684, 1381348, 1652056, 2466336, 2833705, 7543144 and 149 more]; AKT3 [PMID 1374684, 1381348, 1652056, 2466336, 2833705, 7543144 and 144 more]; APC, ARHGEF4 [PMID 1652056, 7982920, 8052307, 9029085, 9307042, 9593664 and 24 more]; ARAP3 [PMID 1652056, 7982920, 8052307, 9029085, 9307042, 9593664 and 24 more]; ARF6 [PMID 1652056, 7982920, 8052307, 9029085, 9307042, 9593664 and 27 more]; BRK1, CYFIP2, NCKAP1, WASF2 [PMID 1374684, 1381348, 1652056, 2466336, 2833705, 7543144 and 159 more]; BTK [PMID 1374684, 1381348, 1652056, 2466336, 2833705, 7543144 and 159 more]; CYTH1 [PMID 1652056, 7982920, 8052307, 9029085, 9072969, 9307042 and 25 more]; CYTH2 [PMID 1652056, 7982920, 8052307, 9029085, 9072969, 9307042 and 27 more]; CYTH3 [PMID 1652056, 7982920, 8052307, 9029085, 9072969, 9307042 and 28 more]; DOK1 [PMID 1652056, 7982920, 8052307, 9029085, 9307042, 9593664 and 25 more]; EPS8 [PMID 1652056, 7982920, 8052307, 9029085, 9307042, 9593664 and 29 more]; GSN [PMID 1652056, 7982920, 8052307, 8744948, 9029085, 9307042 and 24 more]; HRAS [PMID 1549362, 1652056, 2116237, 2121370, 2833817, 7637787 and 55 more]; ITK [PMID 1374684, 1381348, 1652056, 2466336, 2833705, 7543144 and 147 more]; MTOR [PMID 1652056, 7982920, 8052307, 9029085, 9307042, 9593664 and 27 more]; PDPK1 [PMID 1374684, 1381348, 1652056, 2466336, 2833705, 7543144 and 147 more]; PIK3CA [PMID 1375946, 1381348, 1652056, 1718989, 7499247, 7513258 and 70 more]; RAC1 [PMID 1374684, 1381348, 1652056, 2466336, 2833705, 7479768 and 354 more]; SGK1 [PMID 1652056, 7982920, 8052307, 9029085, 9307042, 9593664 and 25 more]; SOS1 [PMID 1374684, 1381348, 1652056, 2466336, 2833705, 7543144 and 167 more]; VAV2 [PMID 1374684, 1381348, 1652056, 2466336, 2833705, 7543144 and 155 more].
Each of GNA11, GNA14, GNA15, GNAQ changes the state of ARFGAP1 [PMID 1319997, 2558572, 3144974, 8474027, 9388229, 15143197 and 2 more]; CALM1, CALM2, CALM3 [PMID 1319997, 2558572, 3144974, 8474027, 12429574, 15143197 and 4 more]; CHN2 [PMID 1319997, 2558572, 3144974, 8474027, 15143197, 16452634 and 2 more]; HRAS [PMID 1319997, 1379346, 2558572, 3144974, 7637786, 7684828 and 32 more]; KRAS [PMID 1319997, 2558572, 3144974, 8474027, 10918068, 12782630 and 4 more]; NFATC2 [PMID 1319997, 2558572, 3144974, 8474027, 15117942, 15143197 and 2 more]; NRAS [PMID 1319997, 1379346, 2558572, 3144974, 8474027, 9228027 and 12 more]; PRKCA [PMID 1319997, 1333955, 1644792, 2550068, 2558572, 2841328 and 42 more]; PRKCB [PMID 1319997, 1333955, 1644792, 2550068, 2558572, 2841328 and 34 more]; PRKCD [PMID 1319997, 1333955, 1644792, 2550068, 2558572, 2841328 and 43 more]; PRKCE [PMID 1319997, 1333955, 1644792, 2550068, 2558572, 2841328 and 34 more]; PRKCG [PMID 1319997, 1333955, 1644792, 2550068, 2558572, 2841328 and 25 more]; PRKCH [PMID 1319997, 1333955, 1644792, 2550068, 2558572, 2841328 and 22 more]; PRKCQ [PMID 1319997, 1333955, 1644792, 2550068, 2558572, 2841328 and 36 more]; PRRT2 [PMID 1319997, 2558572, 3144974, 8474027, 10342794, 11532940 and 3 more]; RASGRP1 [PMID 1319997, 1333955, 1644792, 2550068, 2558572, 2841328 and 37 more]; RASGRP2 [PMID 1319997, 1333955, 1644792, 2550068, 2558572, 2841328 and 31 more]; RRAS [PMID 1319997, 2558572, 3144974, 8474027, 9228027, 10777492 and 10 more]; TRPC3 [PMID 1319997, 1333955, 1644792, 2550068, 2558572, 2841328 and 32 more].
GRB2 changes the state of ABI1 [PMID 1372019, 1374684, 1381348, 1652056, 2466336, 2833705 and 168 more]; ABI2, WASF1 [PMID 1372019, 1374684, 1381348, 1652056, 2466336, 2833705 and 156 more]; ADAP1 [PMID 1652056, 7982920, 8052307, 9029085, 9307042, 9593664 and 24 more]; AKT1 [PMID 1372019, 1374684, 1381348, 1652056, 2466336, 2833705 and 198 more]; AKT2 [PMID 1372019, 1374684, 1381348, 1652056, 2466336, 2833705 and 154 more]; AKT3 [PMID 1372019, 1374684, 1381348, 1652056, 2466336, 2833705 and 149 more]; APC, ARHGEF4 [PMID 1652056, 7982920, 8052307, 9029085, 9307042, 9593664 and 24 more]; ARAP3 [PMID 1652056, 7982920, 8052307, 9029085, 9307042, 9593664 and 24 more]; ARF6 [PMID 1652056, 7982920, 8052307, 9029085, 9307042, 9593664 and 27 more]; BRK1, CYFIP2, NCKAP1, WASF2 [PMID 1372019, 1374684, 1381348, 1652056, 2466336, 2833705 and 164 more]; BTK [PMID 1372019, 1374684, 1381348, 1652056, 2466336, 2833705 and 157 more]; CYTH1 [PMID 1652056, 7982920, 8052307, 9029085, 9072969, 9307042 and 25 more]; CYTH2 [PMID 1652056, 7982920, 8052307, 9029085, 9072969, 9307042 and 27 more]; CYTH3 [PMID 1652056, 7982920, 8052307, 9029085, 9072969, 9307042 and 28 more]; DOK1 [PMID 1652056, 7982920, 8052307, 9029085, 9307042, 9593664 and 26 more]; EPS8, SOS1 [PMID 1652056, 7982920, 8052307, 9029085, 9307042, 9593664 and 29 more]; GAB1 [PMID 1652056, 7982920, 8052307, 9029085, 9307042, 9593664 and 33 more]; GSN [PMID 1652056, 7982920, 8052307, 8744948, 9029085, 9307042 and 24 more]; HRAS [PMID 1371879, 1377053, 1379346, 1460037, 1532814, 1549362 and 247 more]; ITK [PMID 1652056, 7518558, 7982920, 8052307, 8629002, 8630736 and 29 more]; MTOR [PMID 1614535, 1652056, 7982920, 8052307, 9029085, 9307042 and 30 more]; PDPK1 [PMID 1372019, 1374684, 1381348, 1652056, 2466336, 2833705 and 151 more]; PIK3CA [PMID 1375946, 1381348, 1652056, 1718989, 7499247, 7513258 and 62 more]; PRRT2 [PMID 10342794, 11532940, 12640123]; RAC1 [PMID 1372019, 1374684, 1381348, 1652056, 2466336, 2833705 and 328 more]; SGK1 [PMID 1652056, 7982920, 8052307, 9029085, 9307042, 9593664 and 25 more]; VAV2 [PMID 1372019, 1374684, 1381348, 1652056, 2466336, 2833705 and 150 more].
HRAS changes the state of ABI1 [PMID 1652056, 7982920, 8052307, 9029085, 9307042, 9593664 and 38 more]; ABI2, WASF1 [PMID 1652056, 7982920, 8052307, 9029085, 9307042, 9593664 and 25 more]; ADAP1 [PMID 1652056, 7982920, 8052307, 9029085, 9307042, 9593664 and 24 more]; AKT1 [PMID 1652056, 7637810, 7982920, 8052307, 8524413, 8617294 and 63 more]; AKT2, AKT3 [PMID 1652056, 7982920, 8052307, 9029085, 9307042, 9512493 and 24 more]; APC, ARHGEF4 [PMID 1652056, 7982920, 8052307, 9029085, 9307042, 9593664 and 24 more]; ARAP3 [PMID 1652056, 7982920, 8052307, 9029085, 9307042, 9593664 and 24 more]; ARF6 [PMID 1652056, 7982920, 8052307, 9029085, 9307042, 9593664 and 27 more]; BRK1, CYFIP2, NCKAP1 [PMID 1652056, 7982920, 8052307, 9029085, 9307042, 9593664 and 35 more]; BTK, ITK [PMID 1652056, 7982920, 8052307, 9029085, 9307042, 9326591 and 24 more]; CYTH1 [PMID 1652056, 7982920, 8052307, 9029085, 9072969, 9307042 and 25 more]; CYTH2 [PMID 1652056, 7982920, 8052307, 9029085, 9072969, 9307042 and 27 more]; CYTH3 [PMID 1652056, 7982920, 8052307, 9029085, 9072969, 9307042 and 28 more]; DOK1 [PMID 1652056, 7982920, 8052307, 9029085, 9307042, 9593664 and 25 more]; EPS8, SOS1 [PMID 1652056, 7982920, 8052307, 9029085, 9307042, 9593664 and 29 more]; GAB1 [PMID 1652056, 7982920, 8052307, 9029085, 9307042, 9593664 and 28 more]; GSN [PMID 1652056, 7982920, 8052307, 8744948, 9029085, 9307042 and 24 more]; MTOR [PMID 1652056, 7982920, 8052307, 9029085, 9307042, 9593664 and 27 more]; PDPK1 [PMID 1652056, 7982920, 8052307, 9029085, 9307042, 9593664 and 25 more]; PIK3CA [PMID 1375946, 1381348, 1652056, 1718989, 7499247, 7513258 and 55 more]; RAC1 [PMID 1652056, 7627555, 7982920, 8052307, 9029085, 9307042 and 67 more]; RAF1 [PMID 1386920, 1639773, 1708096, 1990291, 1996324, 7758431 and 49 more]; SGK1 [PMID 1652056, 7982920, 8052307, 9029085, 9307042, 9593664 and 25 more]; VAV2 [PMID 1652056, 7982920, 8052307, 9029085, 9307042, 9438848 and 25 more]; WASF2 [PMID 1652056, 7982920, 8052307, 9029085, 9307042, 9593664 and 34 more].
Each of IBTK, SH3BP5 changes the state of BCL6, BCR, BLNK, BTK, CD79A, CD79B, LYN, PLCG2, SYK [PMID 10339589, 11226282, 11577348, 12780340].
IKBKB changes the state of NFKB1 [PMID 7739562, 7878466, 8601309, 9135156, 9150141, 9252186 and 41 more]; NFKBIA [PMID 7479976, 7739562, 7796813, 7878466, 8550590, 8601309 and 151 more]; NFKBIB [PMID 9135156, 9315679, 9346485, 9721103, 9914500, 10593898 and 14 more]; RELA [PMID 7739562, 7878466, 8601309, 9135156, 9150141, 9252186 and 216 more].
INPP5D changes the state of ARFGAP1 [PMID 1319997, 2558572, 3144974, 8474027, 9388229, 15143197 and 2 more]; BTK [PMID 1374684, 1381348, 2466336, 2833705, 7543144, 7567982 and 134 more]; CALM1, CALM2, CALM3 [PMID 1319997, 2558572, 3144974, 8474027, 12429574, 15143197 and 4 more]; CHN2 [PMID 1319997, 2558572, 3144974, 8474027, 15143197, 16452634 and 2 more]; DAPP1 [PMID 1374684, 1381348, 2466336, 2833705, 7543144, 7556092 and 131 more]; HRAS [PMID 1319997, 1379346, 2558572, 3144974, 7637786, 7684828 and 47 more]; KRAS [PMID 1319997, 2558572, 3144974, 8474027, 10918068, 12782630 and 4 more]; NFATC2 [PMID 1319997, 2558572, 3144974, 8474027, 15117942, 15143197 and 2 more]; NRAS [PMID 1319997, 1379346, 2558572, 3144974, 8474027, 9228027 and 12 more]; PRKCA [PMID 1319997, 1334462, 2196173, 2558572, 3144974, 8319594 and 14 more]; PRKCB [PMID 1319997, 1334462, 2196173, 2558572, 3144974, 8319594 and 8 more]; PRKCD [PMID 1319997, 1334462, 2196173, 2558572, 3144974, 7499357 and 22 more]; PRKCE [PMID 1319997, 1334462, 2196173, 2558572, 3144974, 7737351 and 13 more]; PRKCG [PMID 1319997, 2558572, 3144974, 8319594, 8474027, 9296496 and 4 more]; PRKCH [PMID 1319997, 2558572, 3144974, 8319594, 8474027, 15143197 and 2 more]; PRKCQ [PMID 1319997, 1334462, 2196173, 2558572, 3144974, 3919143 and 15 more]; PRRT2 [PMID 1319997, 2558572, 3144974, 8474027, 10342794, 11532940 and 3 more]; RASGRP1 [PMID 1319997, 1334462, 2196173, 2558572, 3144974, 8474027 and 9 more]; RASGRP2 [PMID 1319997, 1334462, 2196173, 2558572, 3144974, 8474027 and 9 more]; RRAS [PMID 1319997, 2558572, 3144974, 8474027, 9228027, 10777492 and 10 more]; TRPC3 [PMID 1319997, 1334462, 2196173, 2558572, 3144974, 8474027 and 7 more].
ITK changes the state of PRRT2 [PMID 1708307, 8125934, 8316840, 8903320, 9115251, 9398617 and 15 more].
KRAS changes the state of ABI1 [PMID 1652056, 7982920, 8052307, 9029085, 9307042, 9593664 and 38 more]; ABI2, WASF1 [PMID 1652056, 7982920, 8052307, 9029085, 9307042, 9593664 and 25 more]; ADAP1 [PMID 1652056, 7982920, 8052307, 9029085, 9307042, 9593664 and 24 more]; AKT1 [PMID 1652056, 7637810, 7982920, 8052307, 8524413, 8617294 and 63 more]; AKT2, AKT3 [PMID 1652056, 7982920, 8052307, 9029085, 9307042, 9512493 and 24 more]; APC, ARHGEF4 [PMID 1652056, 7982920, 8052307, 9029085, 9307042, 9593664 and 24 more]; ARAP3 [PMID 1652056, 7982920, 8052307, 9029085, 9307042, 9593664 and 24 more]; ARF6 [PMID 1652056, 7982920, 8052307, 9029085, 9307042, 9593664 and 27 more]; BRK1, CYFIP2, NCKAP1 [PMID 1652056, 7982920, 8052307, 9029085, 9307042, 9593664 and 35 more]; BTK, ITK [PMID 1652056, 7982920, 8052307, 9029085, 9307042, 9326591 and 24 more]; CYTH1 [PMID 1652056, 7982920, 8052307, 9029085, 9072969, 9307042 and 25 more]; CYTH2 [PMID 1652056, 7982920, 8052307, 9029085, 9072969, 9307042 and 27 more]; CYTH3 [PMID 1652056, 7982920, 8052307, 9029085, 9072969, 9307042 and 28 more]; DOK1 [PMID 1652056, 7982920, 8052307, 9029085, 9307042, 9593664 and 25 more]; EPS8, SOS1 [PMID 1652056, 7982920, 8052307, 9029085, 9307042, 9593664 and 29 more]; GAB1 [PMID 1652056, 7982920, 8052307, 9029085, 9307042, 9593664 and 28 more]; GSN [PMID 1652056, 7982920, 8052307, 8744948, 9029085, 9307042 and 24 more]; HRAS [PMID 1549362, 1652056, 2116237, 2121370, 2833817, 7637787 and 55 more]; MTOR [PMID 1652056, 7982920, 8052307, 9029085, 9307042, 9593664 and 28 more]; PDPK1 [PMID 1652056, 7982920, 8052307, 9029085, 9307042, 9593664 and 25 more]; PIK3CA [PMID 1652056, 7982920, 8052307, 9029085, 9307042, 9593664 and 23 more]; RAC1 [PMID 1652056, 7627555, 7982920, 8052307, 9029085, 9307042 and 67 more]; RAF1 [PMID 1386920, 1639773, 1708096, 1990291, 1996324, 7758431 and 45 more]; SGK1 [PMID 1652056, 7982920, 8052307, 9029085, 9307042, 9593664 and 25 more]; VAV2 [PMID 1652056, 7982920, 8052307, 9029085, 9307042, 9438848 and 25 more]; WASF2 [PMID 1652056, 7982920, 8052307, 9029085, 9307042, 9593664 and 34 more].
LYN changes the state of ARFGAP1 [PMID 1319997, 1708307, 2558572, 3144974, 8125934, 8316840 and 21 more]; CALM1, CALM2, CALM3 [PMID 1319997, 1708307, 2558572, 3144974, 8125934, 8316840 and 23 more]; CHN2 [PMID 1319997, 1708307, 2558572, 3144974, 8125934, 8316840 and 21 more]; DAPP1 [PMID 1374684, 1381348, 2466336, 2833705, 7543144, 7624799 and 136 more]; GRB2 [PMID 1374684, 1381348, 2466336, 2833705, 7518558, 7543144 and 152 more]; HRAS [PMID 1319997, 1371879, 1377053, 1379346, 1569084, 1708307 and 150 more]; KRAS [PMID 1319997, 1371879, 1377053, 1569084, 1708307, 1721591 and 130 more]; NFATC2 [PMID 1319997, 1708307, 2558572, 3144974, 8125934, 8316840 and 21 more]; NRAS [PMID 1319997, 1371879, 1377053, 1379346, 1569084, 1708307 and 134 more]; PIK3CA, PIK3R1 [PMID 1375946, 1381348, 1718989, 7499247, 7513258, 7528218 and 29 more]; PRKCA [PMID 1319997, 1334462, 1708307, 2196173, 2558572, 3144974 and 38 more]; PRKCB [PMID 1319997, 1334462, 1708307, 2196173, 2558572, 3144974 and 32 more]; PRKCD [PMID 1319997, 1334462, 1708307, 2196173, 2558572, 3144974 and 47 more]; PRKCE [PMID 1319997, 1334462, 1708307, 2196173, 2558572, 3144974 and 37 more]; PRKCG [PMID 1319997, 1708307, 2558572, 3144974, 8125934, 8316840 and 23 more]; PRKCH [PMID 1319997, 1708307, 2558572, 3144974, 8125934, 8316840 and 21 more]; PRKCQ [PMID 1319997, 1334462, 1708307, 2196173, 2558572, 3144974 and 39 more]; PRRT2 [PMID 1319997, 1708307, 2558572, 3144974, 8125934, 8316840 and 22 more]; RASGRP1 [PMID 1319997, 1334462, 1708307, 2196173, 2558572, 3144974 and 33 more]; RASGRP2 [PMID 1319997, 1334462, 1708307, 2196173, 2558572, 3144974 and 33 more]; RRAS [PMID 1319997, 1708307, 2558572, 3144974, 8125934, 8316840 and 29 more]; SHC1 [PMID 1374684, 1381348, 2466336, 2833705, 7518558, 7543144 and 143 more]; SOS1 [PMID 1374684, 1381348, 2466336, 2833705, 7518558, 7543144 and 149 more]; TRPC3 [PMID 1319997, 1334462, 1708307, 2196173, 2558572, 3144974 and 31 more]; VAV2 [PMID 1374684, 1381348, 2466336, 2833705, 7518558, 7543144 and 135 more].
MAP2K1 changes the state of MAPK1 [PMID 1330321, 1381507, 3287375, 7559390, 7651428, 7898932 and 983 more]; MAPK3 [PMID 1330321, 1381507, 1835084, 3287375, 7535768, 7559390 and 1109 more].
MAP3K7 changes the state of CHUK [PMID 8638164, 9430227, 9744859, 10094049, 10606001, 10747026 and 32 more]; IKBKB [PMID 8638164, 9346484, 9430227, 9744859, 10022904, 10094049 and 86 more]; IKBKG [PMID 8638164, 9430227, 9744859, 10094049, 10606001, 10747026 and 29 more]; MAP3K1 [PMID 14563325].

Genes (118): ABI1, ABI2, ADAP1, AKT1, AKT2, AKT3, APC, ARAP3, ARF6, ARFGAP1, ARHGEF4, BCL10, BCL2A1, BCL6, BCR, BLNK, BRK1, BTK, CALM1, CALM2, CALM3, CAMK2G, CARD11, CD19, CD22, CD72, CD79A, CD79B, CHN2, CHUK, CSK, CYFIP2, CYTH1, CYTH2, CYTH3, DAPP1, DOK1, EDN1, EDNRA, EDNRB, ELK1, EPS8, ETS1, FCGR2B, FOS, GAB1, GNA11, GNA14, GNA15, GNAQ, GRB2, GSN, HRAS, IBTK, IKBKB, IKBKG, INPP5D, ITK, JUN, KRAS, LYN, MALT1, MAP2K1, MAP3K1, MAP3K7, MAP4K1, MAPK1, MAPK14, MAPK3, MAPK8, MTOR, NCKAP1, NFATC1, NFATC2, NFKB1, NFKBIA, NFKBIB, NRAS, PAG1, PDPK1, PIK3CA, PIK3R1, PLCB1, PLCB2, PLCB3, PLCG1, PLCG2, POU2F2, PPP3CA, PPP3CB, PPP3CC, PRKCA, PRKCB, PRKCD, PRKCE, PRKCG, PRKCH, PRKCQ, PRRT2, PTK2B, PTPN6, PTPRC, RAC1, RAF1, RASA1, RASGRP1, RASGRP2, RELA, RRAS, SGK1, SH3BP5, SHC1, SOS1, SYK, TRPC3, VAV2, WASF1, WASF2
Small molecules (4): 1D-myo-inositol 1,4,5-trisphosphate; Ca ++; GTP; sphingosine 1-phosphate